MNXR176110: ksgA methyltransferase

Reaction: 4 S-adenosyl-L-homocysteine (MNXM1102167) + 4 H(+) (MNXM1) + 16S-rRNA-N6-dimethyladenine1518-1519 (MNXM728310) = 4 S-adenosyl-L-methionine (MNXM1363767) + 16S-rRNA-adenine1518-adenine1519 (MNXM728306)
Mass and charge balanced.
Compounds:
- S-adenosyl-L-homocysteine (MNXM1102167; chebi:57856), C14H20N6O5S, charge 0, SMILES NC1=NC=NC2=C1N=CN2[C@@H]1O[C@H](CSCC[C@H]([NH3+])C(=O)[O-])[C@@H](O)[C@H]1O
- H(+) (MNXM1; mnx:PROTON), H, charge 1, SMILES [H+]
- 16S-rRNA-N6-dimethyladenine1518-1519 (MNXM728310; seedM:cpd21822), C24H30N10O16P3*2, charge -3, SMILES [*]OP(=O)([O-])OC[C@H]1O[C@@H](N2C=NC3=C(N(C)C)N=CN=C32)[C@H](O)[C@@H]1OP(=O)([O-])OC[C@H]1O[C@@H](N2C=NC3=C(N(C)C)N=CN=C32)[C@H](O)[C@@H]1OP(=O)([O-])O[*]
- S-adenosyl-L-methionine (MNXM1363767; chebi:59789), C15H23N6O5S, charge 1, SMILES C[S+](CC[C@H]([NH3+])C(=O)[O-])C[C@H]1O[C@@H](N2C=NC3=C2N=CN=C3N)[C@H](O)[C@@H]1O
- 16S-rRNA-adenine1518-adenine1519 (MNXM728306; seedM:cpd21825), C20H22N10O16P3*2, charge -3, SMILES [*]OP(=O)([O-])OC[C@H]1O[C@@H](N2C=NC3=C(N)N=CN=C32)[C@H](O)[C@@H]1OP(=O)([O-])OC[C@H]1O[C@@H](N2C=NC3=C(N)N=CN=C32)[C@H](O)[C@@H]1OP(=O)([O-])O[*]
EC numbers: 2.1.1.182 (16S rRNA (adenine(1518)-N(6)/adenine(1519)-N(6))-dimethyltransferase)

The same reaction in each source database:
- ModelSEED rxn22006 (ksgA methyltransferase; 16S rRNA (adenine1518-N6/adenine1519-N6)-dimethyltransferase; KsgA; RXN-11633.c; S-adenosyl-L-methionine:16S rRNA (adenine1518-N6/adenine1519-N6)-dimethyltransferase; S-adenosylmethionine-6-N',N'-adenosyl (rRNA) dimethyltransferase): 4 S-Adenosyl-L-methionine + 16S-rRNA-adenine1518-adenine1519 = 4 S-Adenosyl-homocysteine + 4 H+ + 16S-rRNA-N6-dimethyladenine1518-1519
